N(1)-methylpseudouridine(1248) in human 18S rRNA (cpd42165) in ModelSEED biochemistry

Formed in:
- S-Adenosyl-L-methionine + pseudouridine(1248) in human 18S rRNA <=> S-Adenosyl-homocysteine + H+ + N(1)-methylpseudouridine(1248) in human 18S rRNA (rxn52333)
Consumed in:
- S-Adenosyl-L-methionine + N(1)-methylpseudouridine(1248) in human 18S rRNA <=> H+ + 5-Methylthioadenosine + N(1)-methyl-N(3)-[(3S)-3-amino-3-carboxypropyl]pseudouridine(1248) in human 18S rRNA (rxn55433)